Pathway figure: De Novo Assembly and Characterization of Early Embryonic Transcriptome
Paper: De Novo Assembly and Characterization of Early Embryonic Transcriptome of the Horseshoe Crab Tachypleus tridentatus. Mingliang Chen, et al. PLoS One. 2016;11(1):e0145825. PMC4711587, F3
Text mining of the figure suggests these Drosophila melanogaster genes: prp, dan, par, Pis, spi, wa, HIP
Text mining of the figure suggests these Homo sapiens genes: NLK, BAMBI, SOST, GAS1, ZIC2
Text mining of the figure suggests these Mus musculus genes: Nlk, Bambi, Sost, Gas1, Zic2

Caption: The results were generated by BLASTing the unigenes of T. tridentatus to known homologues with the e-value cutoff at 1e-10. Pathway schematics were adapted from KEGG pathway models (http://www.genome.jp/kegg/). Drosophila melanogaster-specific pathways are colored blue. Genes identified and not identified in T. tridentatus were marked with red font and grey font respectively.
